Organism: Schizosaccharomyces pombe
Source: Gene Ontology annotations (PomBase)

Targets (3):
- hht1 (SPAC1834.04), histone H3 h3.1: target of histone H3K36 dimethyltransferase activity, experiment, during or as part of transcription elongation-coupled chromatin remodeling, PMID 16087749; target of histone H3K36 trimethyltransferase activity, experiment, during or as part of transcription elongation-coupled chromatin remodeling, PMID 16087749
- hht3 (SPBC1105.11c), histone H3 h3.3: target of histone H3K36 dimethyltransferase activity, direct assay, during or as part of transcription elongation-coupled chromatin remodeling, PMID 16087749; target of histone H3K36 trimethyltransferase activity, direct assay, during or as part of transcription elongation-coupled chromatin remodeling, PMID 16087749
- hht2 (SPBC8D2.04), histone H3 h3.2: target of histone H3K36 dimethyltransferase activity, direct assay, during or as part of transcription elongation-coupled chromatin remodeling, PMID 16087749; target of histone H3K36 trimethyltransferase activity, direct assay, during or as part of transcription elongation-coupled chromatin remodeling, PMID 16087749

Protein: set2
Regulator gene: SPAC29B12.02c, histone lysine H3-K36 methyltransferase Set2
